MNXR138002: Acyl-CoA: diacylglycerol acyltransferase (18:0)

Reaction: octadecanoyl-CoA (MNXM1104352) + 1,2-Diacyl-sn-glycerol (1-octadecanoyl,2-(9Z)-octadecenoyl, 18:0/18:1(9Z)) (MNXM145575) = 1,3-dioctadecanoyl-2-(9Z-octadecenoyl)-sn-glycerol (MNXM146636) + CoA (MNXM727276)
Not balanced or not checked.

The same reaction in each source database:
- BiGG ACOADAGAT1801819Z180 (Acyl-CoA: diacylglycerol acyltransferase (18:0)): Coenzyme A + Triacylglycerol (18:0/18:1(9Z)/18:0) = 1,2-Diacyl-sn-glycerol (1-octadecanoyl,2-(9Z)-octadecenoyl, 18:0/18:1(9Z)) + Octadecanoyl-coa
- ModelSEED rxn34812 (acyl-CoA: diacylglycerol acyltransferase (18:0); R_ACOADAGAT1801819Z180): octadecanoyl-CoA + 1,2-Diacyl-sn-glycerol (1-octadecanoyl,2-(9Z)-octadecenoyl, 18:0/18:1(9Z)) = CoA + Triacylglycerol (18:0/18:1(9Z)/18:0)
